MNXR97840: Modeling: demand reaction (lac D c)

Reaction: (R)-lactate [side 1] = (R)-lactate [side 2]
Mass and charge balanced. Transport between compartments.
Compounds:
- (R)-lactate (MNXM1371362; chebi:16004), C3H5O3, charge -1, SMILES C[C@@H](O)C(=O)[O-]

The same reaction in each source database:
- BiGG DM_lac__D_c (Modeling: demand reaction (lac D c)): D-Lactate [model boundary] = D-Lactate [cytosol]
- BiGG D_LACtc (D-lactatetransport,apicoplast): D-Lactate [cytosol] = D-Lactate [chloroplast]
- BiGG D_LACtex (D-lactate transport via diffusion (extracellular to periplasm)): D-Lactate [periplasm] = D-Lactate [extracellular]
- BiGG EX_lac__D_e (D-lactate exchange): D-Lactate [model boundary] = D-Lactate [extracellular]
- BiGG LACDt_c (D-Lactate transport): D-Lactate [cytosol] = D-Lactate [extracellular]
- BiGG LACDt_m (D-Lactate transport, mitochondria): D-Lactate [cytosol] = D-Lactate [mitochondrion]
- SABIO-RK 12471: D-Lactate [inside] <=> D-Lactate [outside]
- ModelSEED rxn08351 (D-lactate transport via diffusion (extracellular to periplasm); D-LACtex; D-lactate transport via diffusion): D-Lactate [inside] = D-Lactate [outside]
- ModelSEED rxn29362 (TRANS-RXNAVI-26408.ce.brachyexp.D-LACTATE_D-LACTATE; D-lactate transport via diffusion): D-Lactate [outside] = D-Lactate [inside]
- VMH LAC_Dtex: D-lactate [extracellular] => D-lactate [periplasm]
